Compound: S-(2-Hydroxyacyl)glutathione
KEGG compound C03899

Properties
* Formula: C12H18N3O8SR

Reactions
* S-(2-Hydroxyacyl)glutathione + H2O <=> Glutathione + 2-Hydroxy carboxylate (R04090, EC 3.1.2.6)

Comment
* Generic compound in reaction hierarchy

Cross-references
* PubChem: 6631
* ChEBI: 17491
